Ext1 mouse PMID:26024086
Organism: Mus musculus
Type: Gene Ontology causal activity model

Activities in causal order:
1. activity of Ext1 [mutant phenotype: PMID 26024086]
   occurs in: camera-type eye [PMID 26024086]
   is causally upstream of or within wound healing [mutant phenotype: PMID 26024086] (cornea)
2. activity of Ext1 [mutant phenotype: PMID 26024086]
   occurs in: camera-type eye [PMID 26024086]
   is causally upstream of or within cell population proliferation [mutant phenotype: PMID 26024086] (cornea)
3. activity of Ext1 [mutant phenotype: PMID 26024086]
   occurs in: camera-type eye [PMID 26024086]
   is causally upstream of or within step 4 (basement membrane organization) [mutant phenotype: PMID 26024086] (Corneal Stratified Epithelium)
4. basement membrane organization
   part of: cell-cell adhesion [PMID 26024086]
5. activity of Ext1 [mutant phenotype: PMID 26024086]
   occurs in: camera-type eye [PMID 26024086]
   is causally upstream of or within step 6 (tight junction organization) [mutant phenotype: PMID 26024086] (Tight Junctions in Corneal Stratified Epithelium)
6. tight junction organization
   part of: cell-cell adhesion [PMID 26024086]
7. activity of Ext1 [mutant phenotype: PMID 26024086]
   occurs in: camera-type eye [PMID 26024086]
   is causally upstream of or within epithelium development [mutant phenotype: PMID 26024086] (Reduction in the Number of Cell Layers; at P20 presented progressive thinning of the corneal epithelium with a significant loss in the number of epithelial layers by P55.; cornea)
8. activity of Ndst1 [mutant phenotype: PMID 26024086]
   occurs in: camera-type eye [PMID 26024086]
   is causally upstream of or within cell population proliferation [mutant phenotype: PMID 26024086] (cornea)

Gene products: Ext1, Ndst1